Valine, leucine and isoleucine degradation in Corynebacterium striatum
Subsystem of iCstrKCNa01FB23 (BioModels MODEL2304270005), a genome-scale metabolic model of Corynebacterium striatum. It holds 9 reactions and 9 genes.

1. 2 Methylprop 2 enoyl CoA  2 Methylbut 2 enoyl CoA, EC 4.2.1.17
   H2O + Trans-2-Methylbut-2-enoyl-CoA <=> (S)-3-Hydroxy-2-methylbutyryl-CoA  (cytosol)
   Genes: WP_049146700 or WP_049146705
   Rhea 31119, 31120; KEGG R04204; MetaNetX MNXR1873

2. 3 hydroxyacyl CoA dehydrogenase  2 Methylacetoacetyl CoA, EC 1.1.1.35
   NAD+ + (S)-3-Hydroxy-2-methylbutyryl-CoA <=> H+ + NADH + 2-Methyl-3-acetoacetyl-CoA  (cytosol)
   Genes: WP_086891915
   Rhea 13281, 13282; KEGG R04203; MetaNetX MNXR2909

3. 2-Methylacetyl-CoA thiolase, EC 2.3.1.9
   CoA + 2-Methyl-3-acetoacetyl-CoA => Acetyl-CoA + Propanoyl-CoA  (cytosol)
   Genes: WP_086891914
   Rhea 30719, 30720; KEGG R00927; MetaNetX MNXR342

4. Acetyl-CoA C-acetyltransferase, EC 2.3.1.9
   2 Acetyl-CoA <=> Acetoacetyl-CoA + CoA  (cytosol)
   Genes: WP_086890533 or WP_086890755 or WP_086891914
   Rhea 21036, 21037; KEGG R00238; MetaNetX MNXR341

5. 3-ketoacyl-CoA thiolase, EC 2.3.1.9
   Acetoacetyl-CoA + CoA => 2 Acetyl-CoA  (cytosol)
   Genes: WP_086890755
   Rhea 21036, 21037; KEGG R00238; MetaNetX MNXR341

6. Propionyl-CoA carboxylase, EC 6.4.1.3
   ATP + Bicarbonate + Propanoyl-CoA => ADP + H+ + (S)-Methylmalonyl-CoA + Phosphate  (cytosol)
   Genes: WP_086890604 or WP_086891952
   Rhea 23720, 23721; KEGG R01859; MetaNetX MNXR83988

7. Isoleucine transaminase, EC 2.6.1.42
   2-Oxoglutarate + L-Isoleucine <=> (S)-3-Methyl-2-oxopentanoate + L-Glutamate  (cytosol)
   Genes: WP_086892372
   Rhea 24801, 24802; KEGG R02199; MetaNetX MNXR31743

8. Leucine transaminase, EC 2.6.1.67
   2-Oxoglutarate + L-Leucine <=> 4-Methyl-2-oxopentanoate + L-Glutamate  (cytosol)
   Genes: WP_086892372
   Rhea 18321, 18322; KEGG R01090; MetaNetX MNXR31792

9. Valine transaminase, EC 2.6.1.6
   2-Oxoglutarate + L-Valine <=> 3-Methyl-2-oxobutanoate + L-Glutamate  (cytosol)
   Genes: WP_086892372
   Rhea 24813, 24814; KEGG R01214; MetaNetX MNXR32586

Genes: WP_086890533, WP_086890755, WP_086891914, WP_049146700, WP_049146705, WP_086891915, WP_086892372, WP_086890604, WP_086891952